Blood Glucose (part 7 of 11)
Rattus norvegicus, Comparative Toxicogenomics Database, MeSH D001786

- [Oxygen deficiency co-treated with Blood Glucose deficiency co-treated with Particulate Matter] results in decreased expression of PSMB8 mRNA (PMID 33729688)
- [Oxygen deficiency co-treated with Blood Glucose deficiency co-treated with Particulate Matter] results in increased expression of PSTPIP1 mRNA (PMID 33729688)
- [Oxygen deficiency co-treated with Blood Glucose deficiency co-treated with Particulate Matter] results in increased expression of PTGER2 mRNA (PMID 33729688)
- [Oxygen deficiency co-treated with Blood Glucose deficiency co-treated with Particulate Matter] results in increased expression of PTGES mRNA (PMID 33729688)
- Dehydroascorbic Acid inhibits the reaction [Blood Glucose affects the expression of PTGS2 protein] (PMID 15737438)
- [Oxygen deficiency co-treated with Blood Glucose deficiency co-treated with Particulate Matter] results in increased expression of PTGS2 mRNA (PMID 33729688)
- [Oxygen deficiency co-treated with Blood Glucose deficiency] results in increased expression of PTGS2 mRNA (PMID 11567657)
- [Oxygen deficiency co-treated with Blood Glucose deficiency] results in increased expression of PTGS2 protein (PMID 11567657)
- [Oxygen deficiency co-treated with Blood Glucose deficiency co-treated with Particulate Matter] results in decreased expression of PTPN3 mRNA (PMID 33729688)
- [Oxygen deficiency co-treated with Blood Glucose deficiency co-treated with Particulate Matter] results in increased expression of PTPRC mRNA (PMID 33729688)
- [Oxygen deficiency co-treated with Blood Glucose deficiency co-treated with Particulate Matter] results in decreased expression of PTPRD mRNA (PMID 33729688)
- [Oxygen deficiency co-treated with Blood Glucose deficiency co-treated with Particulate Matter] results in increased expression of PTPRN mRNA (PMID 33729688)
- [Oxygen deficiency co-treated with Blood Glucose deficiency co-treated with Particulate Matter] results in increased expression of PUM3 mRNA (PMID 33729688)
- [Oxygen deficiency co-treated with Blood Glucose deficiency co-treated with Particulate Matter] results in increased expression of PVR mRNA (PMID 33729688)
- [dan-shen root extract co-treated with Andrographis paniculata extract] inhibits the reaction [[Oxygen deficiency co-treated with Blood Glucose deficiency co-treated with Particulate Matter] results in increased expression of PYCARD mRNA] (PMID 33729688)
- [dan-shen root extract co-treated with Andrographis paniculata extract] inhibits the reaction [[Oxygen deficiency co-treated with Blood Glucose deficiency co-treated with Particulate Matter] results in increased expression of PYCARD protein] (PMID 33729688)
- [Oxygen deficiency co-treated with Blood Glucose deficiency co-treated with Particulate Matter] results in increased expression of PYCARD mRNA (PMID 33729688)
- [Oxygen deficiency co-treated with Blood Glucose deficiency co-treated with Particulate Matter] results in increased expression of PYCARD protein (PMID 33729688)
- [Oxygen deficiency co-treated with Blood Glucose deficiency co-treated with Particulate Matter] results in increased expression of PYGL mRNA (PMID 33729688)
- [Oxygen deficiency co-treated with Blood Glucose deficiency co-treated with Particulate Matter] results in increased expression of RAB44 mRNA (PMID 33729688)
- [dan-shen root extract co-treated with Andrographis paniculata extract] inhibits the reaction [[Oxygen deficiency co-treated with Blood Glucose deficiency co-treated with Particulate Matter] results in decreased expression of RACGAP1 mRNA] (PMID 33729688)
- [Oxygen deficiency co-treated with Blood Glucose deficiency co-treated with Particulate Matter] results in decreased expression of RACGAP1 mRNA (PMID 33729688)
- [Oxygen deficiency co-treated with Blood Glucose deficiency co-treated with Particulate Matter] results in increased expression of RAI14 mRNA (PMID 33729688)
- [Oxygen deficiency co-treated with Blood Glucose deficiency co-treated with Particulate Matter] results in decreased expression of RARRES1 mRNA (PMID 33729688)
- [Oxygen deficiency co-treated with Blood Glucose deficiency co-treated with Particulate Matter] results in increased expression of RASAL3 mRNA (PMID 33729688)
- [Oxygen deficiency co-treated with Blood Glucose deficiency co-treated with Particulate Matter] results in increased expression of RASGRP4 mRNA (PMID 33729688)
- [Oxygen deficiency co-treated with Blood Glucose deficiency co-treated with Particulate Matter] results in increased expression of RASSF5 mRNA (PMID 33729688)
- [Oxygen deficiency co-treated with Blood Glucose deficiency co-treated with Particulate Matter] results in decreased expression of RBFOX1 mRNA (PMID 33729688)
- [Oxygen deficiency co-treated with Blood Glucose deficiency co-treated with Particulate Matter] results in increased expression of RBM15B mRNA (PMID 33729688)
- [Oxygen deficiency co-treated with Blood Glucose deficiency co-treated with Particulate Matter] results in increased expression of RBMXL1B mRNA (PMID 33729688)
- [Oxygen deficiency co-treated with Blood Glucose deficiency co-treated with Particulate Matter] results in increased expression of RCAN1 mRNA (PMID 33729688)
- [Oxygen deficiency co-treated with Blood Glucose deficiency co-treated with Particulate Matter] results in increased expression of RCL1 mRNA (PMID 33729688)
- [Oxygen deficiency co-treated with Blood Glucose deficiency co-treated with Particulate Matter] results in increased expression of REG3G mRNA (PMID 33729688)
- [Blood Glucose deficiency co-treated with Oxygen deficiency] results in increased expression of RELA protein (PMID 25322861)
- [[Oxygen deficiency co-treated with Blood Glucose deficiency] co-treated with [Oxygen co-treated with Blood Glucose]] results in increased expression of RELA protein (PMID 27064547)
- Resveratrol inhibits the reaction [[[Oxygen deficiency co-treated with Blood Glucose deficiency] co-treated with [Oxygen co-treated with Blood Glucose]] results in increased expression of RELA protein] (PMID 27064547)
- [Oxygen deficiency co-treated with Blood Glucose deficiency co-treated with Particulate Matter] results in increased expression of RETNLG mRNA (PMID 33729688)
- [dan-shen root extract co-treated with Andrographis paniculata extract] inhibits the reaction [[Oxygen deficiency co-treated with Blood Glucose deficiency co-treated with Particulate Matter] results in decreased expression of RGD1309362 mRNA] (PMID 33729688)
- [Oxygen deficiency co-treated with Blood Glucose deficiency co-treated with Particulate Matter] results in decreased expression of RGD1309362 mRNA (PMID 33729688)
- [Oxygen deficiency co-treated with Blood Glucose deficiency co-treated with Particulate Matter] results in increased expression of RGD1564480 mRNA (PMID 33729688)
- [Oxygen deficiency co-treated with Blood Glucose deficiency co-treated with Particulate Matter] results in increased expression of RGS14 mRNA (PMID 33729688)
- [Oxygen deficiency co-treated with Blood Glucose deficiency co-treated with Particulate Matter] results in increased expression of RGS16 mRNA (PMID 33729688)
- [dan-shen root extract co-treated with Andrographis paniculata extract] inhibits the reaction [[Oxygen deficiency co-treated with Blood Glucose deficiency co-treated with Particulate Matter] results in decreased expression of RIGI mRNA] (PMID 33729688)
- [Oxygen deficiency co-treated with Blood Glucose deficiency co-treated with Particulate Matter] results in decreased expression of RIGI mRNA (PMID 33729688)
- [Oxygen deficiency co-treated with Blood Glucose deficiency] results in increased expression of RIPK1 protein (PMID 29605020)
- [Oxygen deficiency co-treated with Blood Glucose deficiency] results in increased expression of RIPK3 protein (PMID 29605020)
- [dan-shen root extract co-treated with Andrographis paniculata extract] inhibits the reaction [[Oxygen deficiency co-treated with Blood Glucose deficiency co-treated with Particulate Matter] results in decreased expression of RN7SL1 mRNA] (PMID 33729688)
- [Oxygen deficiency co-treated with Blood Glucose deficiency co-treated with Particulate Matter] results in decreased expression of RN7SL1 mRNA (PMID 33729688)
- [Oxygen deficiency co-treated with Blood Glucose deficiency co-treated with Particulate Matter] results in increased expression of RND1 mRNA (PMID 33729688)
- [Oxygen deficiency co-treated with Blood Glucose deficiency co-treated with Particulate Matter] results in decreased expression of RNF207 mRNA (PMID 33729688)
- [dan-shen root extract co-treated with Andrographis paniculata extract] inhibits the reaction [[Oxygen deficiency co-treated with Blood Glucose deficiency co-treated with Particulate Matter] results in decreased expression of RNF213 mRNA] (PMID 33729688)
- [Oxygen deficiency co-treated with Blood Glucose deficiency co-treated with Particulate Matter] results in decreased expression of RNF213 mRNA (PMID 33729688)
- [Oxygen deficiency co-treated with Blood Glucose deficiency co-treated with Particulate Matter] results in increased expression of RPP38 mRNA (PMID 33729688)
- [Oxygen deficiency co-treated with Blood Glucose deficiency co-treated with Particulate Matter] results in decreased expression of RRAGD mRNA (PMID 33729688)
- [Oxygen deficiency co-treated with Blood Glucose deficiency co-treated with Particulate Matter] results in increased expression of RRP12 mRNA (PMID 33729688)
- [dan-shen root extract co-treated with Andrographis paniculata extract] inhibits the reaction [[Oxygen deficiency co-treated with Blood Glucose deficiency co-treated with Particulate Matter] results in decreased expression of RSAD2 mRNA] (PMID 33729688)
- [Oxygen deficiency co-treated with Blood Glucose deficiency co-treated with Particulate Matter] results in decreased expression of RSAD2 mRNA (PMID 33729688)
- [dan-shen root extract co-treated with Andrographis paniculata extract] inhibits the reaction [[Oxygen deficiency co-treated with Blood Glucose deficiency co-treated with Particulate Matter] results in decreased expression of RT1-S3 mRNA] (PMID 33729688)
- [Oxygen deficiency co-treated with Blood Glucose deficiency co-treated with Particulate Matter] results in decreased expression of RT1-S3 mRNA (PMID 33729688)
- [dan-shen root extract co-treated with Andrographis paniculata extract] inhibits the reaction [[Oxygen deficiency co-treated with Blood Glucose deficiency co-treated with Particulate Matter] results in decreased expression of RTP4 mRNA] (PMID 33729688)
- [Oxygen deficiency co-treated with Blood Glucose deficiency co-treated with Particulate Matter] results in decreased expression of RTP4 mRNA (PMID 33729688)
- [Oxygen deficiency co-treated with Blood Glucose deficiency co-treated with Particulate Matter] results in increased expression of RUBCNL mRNA (PMID 33729688)
- [Oxygen deficiency co-treated with Blood Glucose deficiency co-treated with Particulate Matter] results in increased expression of RUFY4 mRNA (PMID 33729688)
- [Oxygen deficiency co-treated with Blood Glucose deficiency co-treated with Particulate Matter] results in increased expression of RUNX1 mRNA (PMID 33729688)
- [Oxygen deficiency co-treated with Blood Glucose deficiency co-treated with Particulate Matter] results in decreased expression of RXRG mRNA (PMID 33729688)
- [Oxygen deficiency co-treated with Blood Glucose deficiency co-treated with Particulate Matter] results in increased expression of S100A8 mRNA (PMID 33729688)
- [Oxygen deficiency co-treated with Blood Glucose deficiency co-treated with Particulate Matter] results in increased expression of S100A9 mRNA (PMID 33729688)
- [Oxygen deficiency co-treated with Blood Glucose deficiency co-treated with Particulate Matter] results in increased expression of S1PR4 mRNA (PMID 33729688)
- [dan-shen root extract co-treated with Andrographis paniculata extract] inhibits the reaction [[Oxygen deficiency co-treated with Blood Glucose deficiency co-treated with Particulate Matter] results in decreased expression of SAMD9 mRNA] (PMID 33729688)
- [Oxygen deficiency co-treated with Blood Glucose deficiency co-treated with Particulate Matter] results in decreased expression of SAMD9 mRNA (PMID 33729688)
- [Oxygen deficiency co-treated with Blood Glucose deficiency co-treated with Particulate Matter] results in decreased expression of SCARA5 mRNA (PMID 33729688)
- [Oxygen deficiency co-treated with Blood Glucose deficiency co-treated with Particulate Matter] results in increased expression of SCIMP mRNA (PMID 33729688)
- [Oxygen deficiency co-treated with Blood Glucose deficiency co-treated with Particulate Matter] results in decreased expression of SCN4B mRNA (PMID 33729688)
- [Oxygen deficiency co-treated with Blood Glucose deficiency co-treated with Particulate Matter] results in decreased expression of SCOC mRNA (PMID 33729688)
- [Oxygen deficiency co-treated with Blood Glucose deficiency co-treated with Particulate Matter] results in increased expression of SDC1 mRNA (PMID 33729688)
- [Oxygen deficiency co-treated with Blood Glucose deficiency co-treated with Particulate Matter] results in increased expression of SDC4 mRNA (PMID 33729688)
- [Oxygen deficiency co-treated with Blood Glucose deficiency co-treated with Particulate Matter] results in decreased expression of SELENOP mRNA (PMID 33729688)
- [Oxygen deficiency co-treated with Blood Glucose deficiency co-treated with Particulate Matter] results in increased expression of SELL mRNA (PMID 33729688)
- [Oxygen deficiency co-treated with Blood Glucose deficiency co-treated with Particulate Matter] results in increased expression of SELP mRNA (PMID 33729688)
- [Oxygen deficiency co-treated with Blood Glucose deficiency co-treated with Particulate Matter] results in increased expression of SEMA4A mRNA (PMID 33729688)
- [Oxygen deficiency co-treated with Blood Glucose deficiency co-treated with Particulate Matter] results in increased expression of SEMA6B mRNA (PMID 33729688)
- [Oxygen deficiency co-treated with Blood Glucose deficiency co-treated with Particulate Matter] results in increased expression of SERPINB10 mRNA (PMID 33729688)
- [Oxygen deficiency co-treated with Blood Glucose deficiency co-treated with Particulate Matter] results in increased expression of SERPINE1 mRNA (PMID 33729688)
- [Oxygen deficiency co-treated with Blood Glucose deficiency co-treated with Particulate Matter] results in decreased expression of SERPING1 mRNA (PMID 33729688)
- [Oxygen deficiency co-treated with Blood Glucose deficiency co-treated with Particulate Matter] results in decreased expression of SERPINI1 mRNA (PMID 33729688)
- [Oxygen deficiency co-treated with Blood Glucose deficiency co-treated with Particulate Matter] results in increased expression of SESN2 mRNA (PMID 33729688)
- [Oxygen deficiency co-treated with Blood Glucose deficiency co-treated with Particulate Matter] results in decreased expression of SFRP2 mRNA (PMID 33729688)
- [Oxygen deficiency co-treated with Blood Glucose deficiency co-treated with Particulate Matter] affects the expression of SGMS2 mRNA (PMID 33729688)
- [Oxygen deficiency co-treated with Blood Glucose deficiency co-treated with Particulate Matter] results in increased expression of SH2B2 mRNA (PMID 33729688)
- [Oxygen deficiency co-treated with Blood Glucose deficiency co-treated with Particulate Matter] results in increased expression of SH2D5 mRNA (PMID 33729688)
- [Oxygen deficiency co-treated with Blood Glucose deficiency co-treated with Particulate Matter] results in increased expression of SH3BGRL mRNA (PMID 33729688)
- [Oxygen deficiency co-treated with Blood Glucose deficiency co-treated with Particulate Matter] results in decreased expression of SH3RF3 mRNA (PMID 33729688)
- [dan-shen root extract co-treated with Andrographis paniculata extract] inhibits the reaction [[Oxygen deficiency co-treated with Blood Glucose deficiency co-treated with Particulate Matter] results in decreased expression of SHCBP1 mRNA] (PMID 33729688)
- [Oxygen deficiency co-treated with Blood Glucose deficiency co-treated with Particulate Matter] results in decreased expression of SHCBP1 mRNA (PMID 33729688)
- [dan-shen root extract co-treated with Andrographis paniculata extract] inhibits the reaction [[Oxygen deficiency co-treated with Blood Glucose deficiency co-treated with Particulate Matter] results in decreased expression of SIGLEC1 mRNA] (PMID 33729688)
- [Oxygen deficiency co-treated with Blood Glucose deficiency co-treated with Particulate Matter] results in decreased expression of SIGLEC1 mRNA (PMID 33729688)
- [Oxygen deficiency co-treated with Blood Glucose deficiency co-treated with Particulate Matter] results in increased expression of SIGLEC5 mRNA (PMID 33729688)
- [Oxygen deficiency co-treated with Blood Glucose deficiency] results in decreased expression of SIRT1 protein (PMID 34174262)
- Prasugrel Hydrochloride inhibits the reaction [[Oxygen deficiency co-treated with Blood Glucose deficiency] results in decreased expression of SIRT1 protein] (PMID 34174262)
- [Oxygen deficiency co-treated with Blood Glucose deficiency co-treated with Particulate Matter] results in increased expression of SLC16A3 mRNA (PMID 33729688)
- [Oxygen deficiency co-treated with Blood Glucose deficiency co-treated with Particulate Matter] results in increased expression of SLC1A1 mRNA (PMID 33729688)
- Ceftriaxone inhibits the reaction [[Oxygen deficiency co-treated with Blood Glucose deficiency] results in decreased expression of SLC1A2 protein] (PMID 29045497)
- [Oxygen deficiency co-treated with Blood Glucose deficiency] results in decreased expression of SLC1A2 protein (PMID 25727173, 29045497)
- Resveratrol inhibits the reaction [[Oxygen deficiency co-treated with Blood Glucose deficiency] results in decreased expression of SLC1A2 protein] (PMID 25727173)
- [Oxygen deficiency co-treated with Blood Glucose deficiency co-treated with Particulate Matter] results in increased expression of SLC1A5 mRNA (PMID 33729688)
- [Oxygen deficiency co-treated with Blood Glucose deficiency co-treated with Particulate Matter] results in increased expression of SLC23A2 mRNA (PMID 33729688)
- [Oxygen deficiency co-treated with Blood Glucose deficiency co-treated with Particulate Matter] results in increased expression of SLC25A36 mRNA (PMID 33729688)
- [Oxygen deficiency co-treated with Blood Glucose deficiency co-treated with Particulate Matter] results in increased expression of SLC2A1 mRNA (PMID 33729688)
- [Oxygen deficiency co-treated with Blood Glucose deficiency co-treated with Particulate Matter] results in decreased expression of SLC2A12 mRNA (PMID 33729688)
- [Oxygen deficiency co-treated with Blood Glucose deficiency co-treated with Particulate Matter] results in increased expression of SLC2A3 mRNA (PMID 33729688)
- [Oxygen deficiency co-treated with Blood Glucose deficiency co-treated with Particulate Matter] results in increased expression of SLC43A2 mRNA (PMID 33729688)
- [Oxygen deficiency co-treated with Blood Glucose deficiency co-treated with Particulate Matter] results in decreased expression of SLC4A1 mRNA (PMID 33729688)
- [Oxygen deficiency co-treated with Blood Glucose deficiency co-treated with Particulate Matter] results in decreased expression of SLC6A8 mRNA (PMID 33729688)
- [Oxygen deficiency co-treated with Blood Glucose deficiency co-treated with Particulate Matter] results in increased expression of SLC7A1 mRNA (PMID 33729688)
- [Oxygen deficiency co-treated with Blood Glucose deficiency co-treated with Particulate Matter] results in increased expression of SLC7A11 mRNA (PMID 33729688)
- [Oxygen deficiency co-treated with Blood Glucose deficiency] results in decreased expression of SLC7A11 protein (PMID 29045497)
- [Oxygen deficiency co-treated with Blood Glucose deficiency co-treated with Particulate Matter] results in increased expression of SLC7A5 mRNA (PMID 33729688)
- [Oxygen deficiency co-treated with Blood Glucose deficiency co-treated with Particulate Matter] results in increased expression of SLC7A8 mRNA (PMID 33729688)
- [Oxygen deficiency co-treated with Blood Glucose deficiency co-treated with Particulate Matter] results in decreased expression of SLFN5 mRNA (PMID 33729688)
- [Oxygen deficiency co-treated with Blood Glucose deficiency co-treated with Particulate Matter] results in decreased expression of SLN mRNA (PMID 33729688)
- [Oxygen deficiency co-treated with Blood Glucose deficiency co-treated with Particulate Matter] results in increased expression of SLPI mRNA (PMID 33729688)
- [Oxygen deficiency co-treated with Blood Glucose deficiency co-treated with Particulate Matter] results in increased expression of SMAD9 mRNA (PMID 33729688)
- [Oxygen deficiency co-treated with Blood Glucose deficiency co-treated with Particulate Matter] results in decreased expression of SMCO1 mRNA (PMID 33729688)
- [Oxygen deficiency co-treated with Blood Glucose deficiency co-treated with Particulate Matter] results in increased expression of SMOX mRNA (PMID 33729688)
- [Oxygen deficiency co-treated with Blood Glucose deficiency co-treated with Particulate Matter] results in increased expression of SOCS3 mRNA (PMID 33729688)
- [Blood Glucose deficiency co-treated with Oxygen deficiency] results in decreased expression of SOD2 mRNA (PMID 27693381)
- [Blood Glucose results in increased chemical synthesis of Hydrogen Peroxide] which results in decreased activity of SOD2 protein (PMID 20620209)
- [Oxygen deficiency co-treated with Blood Glucose deficiency co-treated with Particulate Matter] results in decreased expression of SORD mRNA (PMID 33729688)
- [Oxygen deficiency co-treated with Blood Glucose deficiency co-treated with Particulate Matter] results in decreased expression of SP100 mRNA (PMID 33729688)
- [dan-shen root extract co-treated with Andrographis paniculata extract] inhibits the reaction [[Oxygen deficiency co-treated with Blood Glucose deficiency co-treated with Particulate Matter] results in decreased expression of SP110 mRNA] (PMID 33729688)
- [Oxygen deficiency co-treated with Blood Glucose deficiency co-treated with Particulate Matter] results in decreased expression of SP110 mRNA (PMID 33729688)
- [Oxygen deficiency co-treated with Blood Glucose deficiency co-treated with Particulate Matter] results in decreased expression of SPATS2L mRNA (PMID 33729688)
- [Oxygen deficiency co-treated with Blood Glucose deficiency co-treated with Particulate Matter] results in increased expression of SPRED3 mRNA (PMID 33729688)
- [Oxygen deficiency co-treated with Blood Glucose deficiency co-treated with Particulate Matter] results in increased expression of SPRR1A mRNA (PMID 33729688)
- [Oxygen deficiency co-treated with Blood Glucose deficiency co-treated with Particulate Matter] results in increased expression of SPRY4 mRNA (PMID 33729688)
- [Oxygen deficiency co-treated with Blood Glucose deficiency co-treated with Particulate Matter] results in decreased expression of SPTA1 mRNA (PMID 33729688)
- crocin inhibits the reaction [Blood Glucose results in decreased expression of SQSTM1 protein] (PMID 33021114)
- crocin promotes the reaction [Quercetin inhibits the reaction [Blood Glucose results in decreased expression of SQSTM1 protein]] (PMID 33021114)
- Metformin inhibits the reaction [Blood Glucose results in decreased expression of SQSTM1 protein] (PMID 33021114)
- [[Oxygen deficiency co-treated with Blood Glucose deficiency] results in increased susceptibility to SB 239063] which results in increased expression of SQSTM1 protein (PMID 26116440)
- Quercetin inhibits the reaction [Blood Glucose results in decreased expression of SQSTM1 protein] (PMID 33021114)
- Quercetin promotes the reaction [crocin inhibits the reaction [Blood Glucose results in decreased expression of SQSTM1 protein]] (PMID 33021114)
- [Oxygen deficiency co-treated with Blood Glucose deficiency co-treated with Particulate Matter] results in decreased expression of SRRM4 mRNA (PMID 33729688)
- [Oxygen deficiency co-treated with Blood Glucose deficiency co-treated with Particulate Matter] results in decreased expression of SSC5D mRNA (PMID 33729688)
- [Oxygen deficiency co-treated with Blood Glucose deficiency co-treated with Particulate Matter] results in decreased expression of SSPN mRNA (PMID 33729688)
- [dan-shen root extract co-treated with Andrographis paniculata extract] inhibits the reaction [[Oxygen deficiency co-treated with Blood Glucose deficiency co-treated with Particulate Matter] results in decreased expression of STAT1 mRNA] (PMID 33729688)
- [Oxygen deficiency co-treated with Blood Glucose deficiency co-treated with Particulate Matter] results in decreased expression of STAT1 mRNA (PMID 33729688)
- [dan-shen root extract co-treated with Andrographis paniculata extract] inhibits the reaction [[Oxygen deficiency co-treated with Blood Glucose deficiency co-treated with Particulate Matter] results in decreased expression of STAT2 mRNA] (PMID 33729688)
- [Oxygen deficiency co-treated with Blood Glucose deficiency co-treated with Particulate Matter] results in decreased expression of STAT2 mRNA (PMID 33729688)
- [Oxygen deficiency co-treated with Blood Glucose deficiency co-treated with Particulate Matter] results in increased expression of STC1 mRNA (PMID 33729688)
- [dan-shen root extract co-treated with Andrographis paniculata extract] inhibits the reaction [[Oxygen deficiency co-treated with Blood Glucose deficiency co-treated with Particulate Matter] results in decreased expression of STK35 mRNA] (PMID 33729688)
- [Oxygen deficiency co-treated with Blood Glucose deficiency co-treated with Particulate Matter] results in decreased expression of STK35 mRNA (PMID 33729688)
- [Oxygen deficiency co-treated with Blood Glucose deficiency co-treated with Particulate Matter] results in increased expression of SYT12 mRNA (PMID 33729688)
- [Oxygen deficiency co-treated with Blood Glucose deficiency co-treated with Particulate Matter] results in decreased expression of SYT14 mRNA (PMID 33729688)
- [Oxygen deficiency co-treated with Blood Glucose deficiency co-treated with Particulate Matter] results in decreased expression of TACC1 mRNA (PMID 33729688)
- [Oxygen deficiency co-treated with Blood Glucose deficiency co-treated with Particulate Matter] results in increased expression of TANC2 mRNA (PMID 33729688)
- [Oxygen deficiency co-treated with Blood Glucose deficiency co-treated with Particulate Matter] results in decreased expression of TAPBP mRNA (PMID 33729688)
- [Oxygen deficiency co-treated with Blood Glucose deficiency co-treated with Particulate Matter] results in increased expression of TARM1 mRNA (PMID 33729688)
- [Oxygen deficiency co-treated with Blood Glucose deficiency co-treated with Particulate Matter] results in increased expression of TBXAS1 mRNA (PMID 33729688)
- [Oxygen deficiency co-treated with Blood Glucose deficiency co-treated with Particulate Matter] results in decreased expression of TCAIM mRNA (PMID 33729688)
- [dan-shen root extract co-treated with Andrographis paniculata extract] inhibits the reaction [[Oxygen deficiency co-treated with Blood Glucose deficiency co-treated with Particulate Matter] results in decreased expression of TCEAL7 mRNA] (PMID 33729688)
- [Oxygen deficiency co-treated with Blood Glucose deficiency co-treated with Particulate Matter] results in decreased expression of TCEAL7 mRNA (PMID 33729688)
- [Oxygen deficiency co-treated with Blood Glucose deficiency co-treated with Particulate Matter] results in decreased expression of TEF mRNA (PMID 33729688)
- [Oxygen deficiency co-treated with Blood Glucose deficiency co-treated with Particulate Matter] results in decreased expression of TENM3 mRNA (PMID 33729688)
- [Oxygen deficiency co-treated with Blood Glucose deficiency co-treated with Particulate Matter] results in increased expression of TES mRNA (PMID 33729688)
- [Oxygen deficiency co-treated with Blood Glucose deficiency co-treated with Particulate Matter] results in increased expression of TFPI2 mRNA (PMID 33729688)
- [Blood Glucose deficiency co-treated with Oxygen deficiency] results in increased expression of TGFB1 mRNA (PMID 29560022)
- crocin inhibits the reaction [Blood Glucose results in increased expression of TGFB1 protein] (PMID 33021114)
- crocin promotes the reaction [Quercetin inhibits the reaction [Blood Glucose results in increased expression of TGFB1 protein]] (PMID 33021114)
- HU 308 promotes the reaction [[Blood Glucose deficiency co-treated with Oxygen deficiency] results in increased expression of TGFB1 mRNA] (PMID 29560022)
- iodopravadoline inhibits the reaction [peoniflorin promotes the reaction [[Blood Glucose deficiency co-treated with Oxygen deficiency] results in increased expression of TGFB1 mRNA]] (PMID 29560022)
- Metformin inhibits the reaction [Blood Glucose results in increased expression of TGFB1 protein] (PMID 33021114)
- peoniflorin promotes the reaction [[Blood Glucose deficiency co-treated with Oxygen deficiency] results in increased expression of TGFB1 mRNA] (PMID 29560022)
